Organism: Heliobacterium modesticaldum (strain ATCC 51547 / Ice1)

Sub-pathway: malonyl-CoA from acetyl-CoA
Step 1 of 1: Acetyl-coenzyme A carboxylase carboxyl transferase subunit alpha, gene accA (Helmi_00800), UniProt B0TI32, EC 2.1.3.15
  N(6)-carboxybiotinyl-L-lysyl-[protein] + acetyl-CoA = N(6)-biotinyl-L-lysyl-[protein] + malonyl-CoA [RHEA:54728]
  Location: Cytoplasm
  Evidence for the pathway: by sequence model
Step 1 of 1: Acetyl-coenzyme A carboxylase carboxyl transferase subunit beta, gene accD (Helmi_00810), UniProt B0TI33, EC 2.1.3.15
  N(6)-carboxybiotinyl-L-lysyl-[protein] + acetyl-CoA = N(6)-biotinyl-L-lysyl-[protein] + malonyl-CoA [RHEA:54728]
  Cofactors: Zn(2+)
  Location: Cytoplasm
  Function: Component of the acetyl coenzyme A carboxylase (ACC) complex. Biotin carboxylase (BC) catalyzes the carboxylation of biotin on its carrier protein (BCCP) and then the CO(2) group is transferred by the transcarboxylase to acetyl-CoA to form malonyl-CoA.
  Evidence for the pathway: by sequence model

Pathway: malonyl-CoA biosynthesis (lipid metabolism) in Heliobacterium modesticaldum (strain ATCC 51547 / Ice1).
